Olfr976 (MGI:MGI:3030810)
GO-CAM causal activity model. Organism: Mus musculus.

Annotated activities:
- Or10d5j acts causally upstream of or within sensory perception of smell [sequence alignment: PMID 14611657]
- Or10d5j acts causally upstream of or within G protein-coupled receptor signaling pathway [sequence alignment: PMID 14611657]
- Or10d5j has olfactory receptor activity [sequence alignment: PMID 14611657]
Other statements:
- Or10d5j (located in membrane) [sequence alignment: PMID 14611657]